Inflammatory Mechanisms Following SCI: In the acute injury phase: SCI directly causes vascular damage or severing, increasing the permeability of blood vessels
Multidimensional exploration of hydrogels as biological scaffolds for spinal cord regeneration: mechanisms and future perspectives. Chenxi Han, et al. Front Bioeng Biotechnol. 2025;13(NA). PMC12055541, F4

Inflammatory Mechanisms Following SCI: In the acute injury phase: SCI directly causes vascular damage or severing, increasing the permeability of blood vessels. Additionally, neuron damage or severing occurs. After SCI, during the secondary injury phase, a series of inflammatory cascades occur. ① Immune Microenvironment Changes: Local immune microenvironment alterations lead to the release of ROS, which inhibit spinal cord repair. ② Myelin Sheath Disruption: SCI causes myelin sheath rupture, and the myelin basic protein generated in response to demyelination acts as an antigen, inducing T lymphocyte activation. ③ T Lymphocyte Adhesion: T lymphocytes use their cell adhesion molecules to adhere to endothelial cells. ④ Microglia Activation: Resident microglia are rapidly activated following SCI, releasing chemokines (e.g., CXCL2, CXCL10, CCL2, CCL3) and inflammatory mediators (e.g., IL-1, IL-6, TNF-α). Some of these inflammatory mediators create an inhibitory immune microenvironment that suppresses SCI repair. ⑤ Endothelial Cell Activation: The inflammatory response from microglia and T lymphocytes promotes endothelial cells to secrete P-selectin and E-selectin, increasing the permeability of the BSCB. ⑥ Lymphocyte Migration: Due to changes in vascular permeability and the presence of chemokines, lymphocytes are released from blood vessels and migrate to the injury site. Leukotriene B4 (LTB4), a pro-inflammatory leukotriene, and the NF-κB signaling pathway play a role in alleviating neutrophil infiltration, thus contributing to the inflammation in SCI. ⑦ Cell Adhesion Molecules (CAMs): CAMs are cell surface glycoproteins that facilitate cell-cell and cell-tissue interactions. They amplify inflammation and inhibit SCI repair. TNF and interleukins enhance CAM function via the NF-κB pathway. ⑧ TNF and Inflammatory Cascade: Tumor necrosis factor (TNF) enhances NO activity and induces the chemotaxis of inflammatory cells, increasing BSCB permeability and promoting the release of inflammatory cells and mediators, which hinder SCI recovery. ⑨ Astrocyte Activation: Following SCI, astrocytes immediately secrete CSPG, which help form a gliotic scar that acts as a protective barrier, limiting the spread of necrotic and apoptotic cells. However, the persistent presence of CSPG for months hinders cell regeneration and neural repair following SCI (Created in https://BioRender.com)

Automatic matches of the figure's words to Homo sapiens gene names (unchecked): CXCL2, CXCL10, CCL2, GDNF, BDNF
